MNXR95879: Acylphosphatase (C16:0)

Reaction: hexadecanoate (MNXM108) + phosphate (MNXM9) = Hexadecanoyl-phosphate (n-C16:0) (MNXM147481) + H2O (WATER)
Not balanced or not checked.
Compounds:
- hexadecanoate (MNXM108; chebi:7896), C16H31O2, charge -1, SMILES CCCCCCCCCCCCCCCC(=O)[O-]
- phosphate (MNXM9; chebi:43474), HO4P, charge -2, SMILES [H]OP(=O)([O-])[O-]
- Hexadecanoyl-phosphate (n-C16:0) (MNXM147481; biggM:hdcap)
- H2O (WATER; mnx:WATER), H2O, charge 0, SMILES [H]O[H]

The same reaction in each source database:
- BiGG APH160 (Acylphosphatase (C16:0)): 2 H+ + Hexadecanoate (n-C16:0) + Phosphate = H2O H2O + Hexadecanoyl-phosphate (n-C16:0)
